Type: protein
Organism: Homo sapiens

Curated causal relations that act on it:
1. NBEA (Neurobeachin) up-regulates the activity of [this protein] by binding.
  Evidence (PMID 23277425; central nervous system): Interestingly, a recent proteomic analysis (Lauks et al., 2012) revealed that Nbea binds SAP102, which interacts with glutamate receptors early in the biosynthetic route and regulates their targeting. This finding, along with the interaction of Nbea with the glycine receptor beta subunit (del Pino et al., 2011), further strengthens the notion that Nbea targets neurotransmitter receptors to synapses.

Regulated entity: DLG3
Identifier: Q92796
Protein name: MAGUK scaffold protein DLG3